Caption: The proposed signaling pathway of this study.
Paper: Squamosamide Derivative FLZ Protects Retinal Pigment Epithelium Cells from Oxidative Stress through Activation of Epidermal Growth Factor Receptor (EGFR)-AKT Signaling. Li-Bo Cheng, et al. Int J Mol Sci. 2014 Oct;15(10):18762-18775. PMC4227245, Figure 6
Pathway figure: The proposed signaling pathway of this study
